Regulon: Cobalamin regulon
Species: Thermotogales bacterium TBF 19.5.1
Database: RegPrecise 3
Biological process: Cobalamin biosynthesis
Effector: Adenosylcobalamin
Regulator family: RF00174
Regulog: Cobalamin - Thermotogales
Regulator type: RNA regulatory element
Size: 3 genes in 1 operons
Method: comparative genomics reconstruction; positions are relative to the first gene's start codon

Regulated operons:
Operon btuF-btuC-btuD
  Element: TGATCCGATTTAAAG... at -268 (score 100.3)
  btuF (Kole_1602): Vitamin B12 ABC transporter, B12-binding component BtuF
  btuC (Kole_1601): Vitamin B12 ABC transporter, permease component BtuC
  btuD (Kole_1600): Vitamin B12 ABC transporter, ATPase component BtuD
